MNXR165508: aryl-alcohol dehydrogenase

Reaction: NADH + an aromatic aldehyde = an aromatic primary alcohol + NAD(+)
Not balanced or not checked.
Compounds:
- NADH (MNXM10; chebi:57945), C21H27N7O14P2, charge -2, SMILES NC(=O)C1=CN([C@@H]2O[C@H](COP(=O)([O-])OP(=O)([O-])OC[C@H]3O[C@@H](N4C=NC5=C4N=CN=C5N)[C@H](O)[C@@H]3O)[C@@H](O)[C@H]2O)C=CC1
- an aromatic aldehyde (MNXM5058; chebi:33855), CHO*, charge 0, SMILES [*]C=O
- an aromatic primary alcohol (MNXM730354; chebi:33857), CH3O*, charge 0, SMILES [*]CO
- NAD(+) (MNXM8; chebi:57540), C21H26N7O14P2, charge -1, SMILES NC(=O)C1=CC=C[N+]([C@@H]2O[C@H](COP(=O)([O-])OP(=O)([O-])OC[C@H]3O[C@@H](N4C=NC5=C4N=CN=C5N)[C@H](O)[C@@H]3O)[C@@H](O)[C@H]2O)=C1
EC numbers: 1.1.1.90 (aryl-alcohol dehydrogenase)

The same reaction in each source database:
- Rhea 12076: an aromatic primary alcohol + NAD(+) = an aromatic aldehyde + NADH + H(+)
